Organism: Homo sapiens

Subunits
Cell cycle checkpoint protein RAD17 (RAD17, UniProt O75943). Essential for sustained cell growth, maintenance of chromosomal stability, and ATR-dependent checkpoint activation upon DNA damage. Has a weak ATPase activity required for binding to chromatin. Participates in the recruitment of the RAD1-RAD9-HUS1 complex and RHNO1 onto chromatin, and in CHEK1 activation. May also serve as a sensor of DNA replication progression, and may be involved in homologous recombination.
Replication factor C subunit 2 (RFC2, UniProt P35250). The elongation of primed DNA templates by DNA polymerase delta and epsilon requires the action of the accessory proteins proliferating cell nuclear antigen (PCNA) and activator 1. This subunit binds ATP (By similarity).
Replication factor C subunit 3 (RFC3, UniProt P40938). The elongation of primed DNA templates by DNA polymerase delta and epsilon requires the action of the accessory proteins proliferating cell nuclear antigen (PCNA) and activator 1.
Replication factor C subunit 4 (RFC4, UniProt P35249). The elongation of primed DNA templates by DNA polymerase delta and epsilon requires the action of the accessory proteins proliferating cell nuclear antigen (PCNA) and activator 1. This subunit may be involved in the elongation of the multiprimed DNA template.
Replication factor C subunit 5 (RFC5, UniProt P40937). The elongation of primed DNA templates by DNA polymerase delta and epsilon requires the action of the accessory proteins proliferating cell nuclear antigen (PCNA) and activator 1.

Enzyme or complex: RAD17-RFC complex